N(7)-methylguanine-tRNA biosynthesis in Clostridium botulinum (strain ATCC 19397 / Type A)

Class: tRNA modification

Member: tRNA (guanine-N(7)-)-methyltransferase, gene trmB (CLB_0540), UniProt A7FRB3, EC 2.1.1.33
  guanosine(46) in tRNA + S-adenosyl-L-methionine = N(7)-methylguanosine(46) in tRNA + S-adenosyl-L-homocysteine [RHEA:42708]
  Evidence for the pathway: by sequence model
